ethylsalicylate (cpd16657) in ModelSEED biochemistry

formula C9H10O3, charge 0, mass 166.0

Formed in:
- ethylsalicylate [outside] <=> ethylsalicylate [inside] (rxn12409)
Consumed in:
- H2O + ethylsalicylate <=> H+ + Ethanol + SALC (rxn12297)